Reaction: 5Z,8Z,11Z-Eicosatrienoic Acid + 4 H(+) + CoA = 5Z,8Z,11Z-Eicosatrienoyl Coenzyme A + H2O
Mass and charge balanced.

The same reaction in each source database:
- BiGG: Coenzyme A + 5Z,8Z,11Z-Eicosatrienoic Acid = H2O H2O + 5Z,8Z,11Z-Eicosatrienoyl Coenzyme A

Names: Palmitoyl Coenzyme A Hydrolase

Source identifiers: BiGG HMR_0306
MetaNetX MNXR158304
